Target: WIPF3
Organism: Homo sapiens
Identifier: A6NGB9
Protein name: WAS/WASL-interacting protein family member 3

Regulation collected from pathway and interaction resources:
- AR (Androgen receptor) regulates transcription of WIPF3 [HTRIdb; PMID 20610535]
- Binding partners, no direction known: WASL [HINT, IntAct; PMID 33961781, 35271311, 23414517]

Intercellular roles and location: intracellular